Organism: Homo sapiens

Receptors in cell-cell communication lists:
- PTPRJ (Receptor-type tyrosine-protein phosphatase eta): listed by ICELLNET v2; Cell adhesion; PMID 21813734

Ligand: SCD2